A KEGG ortholog group

Functional classification:
- KEGG Orthology (KO) > Not Included in Pathway or Brite > Poorly characterized > Function unknown

The ortholog described above: uncharacterized protein
KEGG ortholog K07139

Genes in model organisms:
- Escherichia coli K-12 MG1655: yhcC
- Bacillus subtilis subsp. subtilis 168: ytqA

Cross-references:
- COG: COG1242
